type III effector protein AvrRpm1
KEGG ortholog K13454
Symbol: avrRpm1

Pathways:
* Plant-pathogen interaction (map04626)
